GNG13: pathway-derived functional interactions
Reactome functional interaction network. Organism: Homo sapiens.

- GNG13 acts on [catalysis] CACNA1A, CACNA1B, CACNA1E, GARNL3, RAP1GAP.
- GNG13 acts on and is acted on by [activation, catalysis] GCG.
- GNG13 is acted on by [catalysis] GCGR, PDC.
- GNG13 is functionally linked, without direction, to [same complex, shared input] ADORA3, BDKRB1, BDKRB2, CHRM1, CHRM2, CHRM3, CHRM4, CHRM5, DRD2, DRD4, GNAO1, GNAQ, GNAT1, GRM1, GRM2, GRM3, GRM4, GRM5, GRM6, GRM7, GRM8, OPRD1, OPRK1, OPRL1, OPRM1, OR10A6, OR10G3, OR10G4, OR10G7, OR10H2, OR10H5, OR10J5, OR10S1, OR10X1, OR11A1, OR11H4, OR11H6, OR13C3, OR14A2, OR14J1, OR1A1, OR1C1, OR1D2, OR1D5, OR1E1, OR1N2, OR2A1, OR2A25, OR2A7, OR2AT4, OR2B11, OR2C1, OR2F1, OR2J1, OR2J2, OR2J3, OR2L13, OR2M2, OR2M7, OR2S2, OR2T1, OR2T4, OR2W1, OR2W3, OR3A1, OR4C12, OR4D2, OR4F17, OR4L1, OR4Q3, OR51B5, OR51D1, OR51E1, OR51E2, OR51L1, OR52B6, OR56A4, OR5AL1, OR5D14, OR5K1, OR5P3, OR6F1, OR6P1, OR7C1, OR7D4, OR7G2, OR8B3, OR8D1, OR8K3, OR8U8, OR9G1, PLCB2, RHO, SSTR1, SSTR2, SSTR3, SSTR4, SSTR5.
- GNG13 is functionally linked, without direction, to [same complex] GNA11, GNA14, GNA15, GNAL, GNAS, GNAT3, GNB1, GNB2, GNB3, GNB4, TAS1R1, TAS1R2, TAS1R3, TAS2R1, TAS2R10, TAS2R13, TAS2R14, TAS2R16, TAS2R20, TAS2R3, TAS2R30, TAS2R31, TAS2R38, TAS2R39, TAS2R4, TAS2R40, TAS2R41, TAS2R43, TAS2R46, TAS2R5, TAS2R50, TAS2R7, TAS2R8.
- GNG13 is functionally linked, without direction, to [same reaction] FFAR1, FFAR4, GPR119, GRP, LEP.
- GNG13 is inhibited by (-) [inhibition] GPSM2.